Organism: Salmonella arizonae (strain ATCC BAA-731 / CDC346-86 / RSK2980)

Sub-pathway: S-adenosyl-L-methionine from L-methionine
Step 1 of 1: S-adenosylmethionine synthase, gene metK (SARI_04556), UniProt A9MRD1, EC 2.5.1.6
  L-methionine + ATP + H2O = S-adenosyl-L-methionine + phosphate + diphosphate [RHEA:21080]
  Cofactors: Mg(2+), K(+)
  Location: Cytoplasm
  Evidence for the pathway: by sequence model

Pathway: S-adenosyl-L-methionine biosynthesis (amino-acid biosynthesis) in Salmonella arizonae (strain ATCC BAA-731 / CDC346-86 / RSK2980).
